Left side:
- (R)-3-phenyllactate: CHEBI:11009; formula C9H9O3, charge -1; SMILES O=C([O-])[C@H](O)Cc1ccccc1
- FAD [FAD(3−)]: CHEBI:57692; formula C27H30N9O15P2, charge -3; SMILES Cc1cc2nc3c(=O)[n-]c(=O)nc-3n(C[C@H](O)[C@H](O)[C@H](O)COP(=O)([O-])OP(=O)([O-])OC[C@H]3O[C@@H](n4cnc5c(N)ncnc54)[C@H](O)[C@@H]3O)c2cc1C
- H(+) [hydron]: CHEBI:15378; formula H, charge 1; SMILES [H+]
Right side:
- 3-phenylpyruvate [keto-phenylpyruvate]: CHEBI:18005; formula C9H7O3, charge -1; SMILES O=C([O-])C(=O)Cc1ccccc1
- FADH2 [FADH2(2−)]: CHEBI:58307; formula C27H33N9O15P2, charge -2; SMILES Cc1cc2c(cc1C)N(C[C@H](O)[C@H](O)[C@H](O)COP(=O)([O-])OP(=O)([O-])OC[C@H]1O[C@@H](n3cnc4c(N)ncnc43)[C@H](O)[C@@H]1O)c1[nH]c(=O)[nH]c(=O)c1N2
Reaction SMILES (left to right): O=C([O-])[C@H](O)CC1=CC=CC=C1.CC1=CC2=C(C=C1C)N(C[C@H](O)[C@H](O)[C@H](O)COP(=O)([O-])OP(=O)([O-])OC[C@H]1O[C@@H](N3C=NC4=C3N=CN=C4N)[C@H](O)[C@@H]1O)C1=NC(=O)[N-]C(=O)C1=N2.[H+]>>O=C([O-])C(=O)CC1=CC=CC=C1.CC1=CC2=C(C=C1C)N(C[C@H](O)[C@H](O)[C@H](O)COP(=O)([O-])OP(=O)([O-])OC[C@H]1O[C@@H](N3C=NC4=C3N=CN=C4N)[C@H](O)[C@@H]1O)C1=C(N2)C(=O)NC(=O)N1
Status: approved, chemically balanced.

Enzymes curated in Swiss-Prot (3 proteins, 3 organisms):
- Mus musculus (Mouse): Ldhd, D-lactate dehydrogenase, mitochondrial (Q7TNG8; physiological direction left-to-right; experimental; PMID:37863926)
- Danio rerio (Zebrafish) (Brachydanio rerio): ldhd, D-lactate dehydrogenase, mitochondrial (F1QXM5; physiological direction left-to-right; by similarity)
- Homo sapiens (Human): LDHD, D-lactate dehydrogenase, mitochondrial (Q86WU2; physiological direction left-to-right; by similarity)

Literature: PMID:37863926

These participants make up RHEA:82507: (R)-3-phenyllactate + FAD + H(+) = 3-phenylpyruvate + FADH2
Gene Ontology function: GO:0140174 (2R)-2-hydroxycarboxylate dehydrogenase activity
Specific form of: a (2R)-2-hydroxycarboxylate + FAD + H(+) = a 2-oxocarboxylate + FADH2 (RHEA:82511)
